Pathway figure: Pathway from Ambient Heat Exposure to Behavioral Problems at Ages 4 and 5 Through Progesterone Level at Age 3 by High and Low Air Pollutant (Full Model)
Paper: Prenatal Heat and Air Pollution Exposure Alter Progesterone and Child Behavior: A Longitudinal Study. Yoko Nomura, et al. Environ Res. 2025 Nov 15;285(Pt 4). PMC12421829, F2
Automatic matches of the figure's words to Homo sapiens gene names (unchecked): H3P4, HEAT2, CDKN2A, S100A9, CDK2AP2, SUB1, RPP14, LAMTOR2, SF3B6, H3P8, H3P2, ANXA4, ANXA5, S100A10, EXOSC3, TPT1, H3P1, CDKN2C, UBE2I, MAFK, EEF1E1, ZNF197, ATRAID, LAMTOR1, TPPP2, H3P12, EXOSC1, H3P6, MED21

Caption: Model Fit IndicesCFI: .954TLI: .937RMSEA: .035X2(122)=161.25, p=.001
